Ortholog: ArsR family transcriptional regulator, repressor of sdpIR and other operons
KEGG ortholog K26993
Symbol: sdpR

[Functional classification]
KEGG Orthology (KO) > Brite Hierarchies > Protein families: genetic information processing > Transcription factors
Transcription factors > Prokaryotic type > Helix-turn-helix > ArsR family

[Genes in model organisms]
Bacillus subtilis subsp. subtilis 168: sdpR

[Cross-references]
COG: COG0640

[References]
Ellermeier CD et al. A three-protein signaling pathway governing immunity to a bacterial cannibalism toxin. Cell 124:549-59 (2006) doi:10.1016/j.cell.2005.11.041
